# MAPK signaling
KEGG network variation map nt06526, Homo sapiens
Category: Pathway view; Signal transduction

Members
GF-RTK-RAS-ERK signaling pathway (N01592): GF -> RTK -> GRB2 -> SOS -> RAS -> RAF -> MEK -> ERK
Regulation of GF-RTK-RAS-ERK signaling, ubiquitination of RTK by CBL (N01599): CBL -| RTK
Regulation of GF-RTK-RAS-ERK signaling pathway, adaptor proteins (N01595): (PTPN11,SHC,GAB,GRB2) -> SOS
Regulation of GF-RTK-RAS-ERK signaling, RAS ubiquitination by CUL3 complex (N01596): (LZTR1+CUL3) -| (RAS,RIT1)
Regulation of GF-RTK-RAS-ERK signaling, SPRED and NF1 (N01597): (SPRED+NF1) -| RAS
Regulation of GF-RTK-RAS-ERK signaling, RasGAP (N01600): RasGAP -| RAS
Regulation of GF-RTK-RAS-ERK signaling, MRAS-SHOC2-PP1 holophosphatase (N01598): (MRAS+SHOC2+PP1) -> RAF
Regulation of GF-RTK-RAS-ERK signaling, PTP (N01593): (PTP,MKP) -| (ERK,JNK,MAPK14)
ERK-RSK signaling (N01601): ERK -> RSK
ERK-MYC signaling pathway (N01602): ERK -> (MAX+MYC)
MLK-JNK signaling pathway (N01594): MLK -> MKK4/7 -> JNK
EGF-EGFR-RAS-JNK signaling pathway (N00542): EGF -> EGFR -> GRB2 -> SOS -> RAS -> MEKK1 -> MKK4 -> JNK
IL1-IL1R-p38 signaling pathway (N00186): IL1 -> IL1R -> MYD88 -> IRAK1/4 -> TRAF6 -> TAB1/2/3 -> TAK1 -> MKK3/6 -> MAPK14 -> MK2 -| TTP
IL1-IL1R-JNK signaling pathway (N00188): IL1 -> IL1R -> MYD88 -> IRAK1/4 -> TRAF6 -> TAB1/2/3 -> TAK1 -> MKK4/7 -> JNK -> AP1

Diseases
Noonan syndrome and related disorders (H00523)
Juvenile myelomonocytic leukemia (H02541)

Cross-references
PATH: hsa04010 hsa04014
